fenarimol
Xenopus laevis, Comparative Toxicogenomics Database, MeSH C033789

Interactions in context:
- fenarimol inhibits the reaction [[6-fluorotestosterone co-treated with Norgestrel] binds to and results in increased activity of AR.L protein] (PMID 33049310)
- fenarimol binds to and results in increased activity of ESR1.L protein (PMID 33049310)
- fenarimol binds to and results in increased activity of ESR2.L protein (PMID 33049310)
